# High-throughput cluster 177
Organism: Saccharomyces cerevisiae S288C
Source: YHTP2008, clusters from affinity purification and mass spectrometry

Subunits:
1. TBF1
2. VID22
3. YGR071C